MNXR142975: Glucomannan (n=4 repeat units, glc beta-1,4 man) exchange

Reaction: Glucomannan (n=4 repeat units, glc beta-1,4 man) [side 1] = Glucomannan (n=4 repeat units, glc beta-1,4 man) [side 2]
Mass and charge balanced. Transport between compartments.
Compounds:
- Glucomannan (n=4 repeat units, glc beta-1,4 man) (MNXM146569; biggM:glcman4)

The same reaction in each source database:
- BiGG EX_glcman4_e (Glucomannan (n=4 repeat units, glc beta-1,4 man) exchange): Glucomannan (n=4 repeat units, glc beta-1,4 man) [model boundary] = Glucomannan (n=4 repeat units, glc beta-1,4 man) [extracellular]
